Relations between molecules in a Homo sapiens pathway from PathBank.
Pathway Commons derived these pairs by rule from the database's reactions. Any PMIDs belong to those reactions, and may not test the pair.

- L-serine is consumed under control of SARS1.
- L-serine is used to produce adenosine 5'-monophosphate [PMID 911815, 1874447, 1998498, 2176490, 2785919, 3170595 and 23 more].
- SARS1 controls production of adenosine 5'-monophosphate.
- Found in complexes with one another: FAU, RACK1, RPL10, RPL10A, RPL11, RPL12, RPL13, RPL13A, RPL14, RPL15, RPL17, RPL18, RPL18A, RPL19, RPL21, RPL22, RPL23, RPL23A, RPL24, RPL26, RPL27, RPL27A, RPL28, RPL29, RPL3, RPL30, RPL31, RPL32, RPL34, RPL35, RPL35A, RPL36, RPL36A, RPL37, RPL37A, RPL38, RPL39, RPL4, RPL41, RPL5, RPL6, RPL7, RPL7A, RPL8, RPL9, RPLP0, RPLP1, RPLP2, RPS10, RPS11, RPS12, RPS13, RPS14, RPS15, RPS15A, RPS16, RPS17, RPS18, RPS19, RPS2, RPS20, RPS21, RPS23, RPS24, RPS25, RPS26, RPS27, RPS28, RPS29, RPS3, RPS3A, RPS4X, RPS5, RPS6, RPS7, RPS8, RPS9, RPSA, UBA52 [PMID 11960984, 12777385, 14681386, 14681455, 14743216, 15883184 and 7 more].
- Found in complexes with one another: FAU, RACK1, RPL10, RPL10A, RPL11, RPL12, RPL13, RPL13A, RPL14, RPL15, RPL17, RPL18, RPL18A, RPL19, RPL21, RPL22, RPL23, RPL23A, RPL24, RPL26, RPL27, RPL27A, RPL28, RPL29, RPL3, RPL30, RPL31, RPL32, RPL34, RPL35, RPL35A, RPL36, RPL36A, RPL37, RPL37A, RPL38, RPL39, RPL4, RPL41, RPL5, RPL6, RPL7, RPL7A, RPL8, RPL9P7, RPLP0, RPLP1, RPLP2, RPS10, RPS11, RPS12, RPS13, RPS14, RPS15, RPS15A, RPS16, RPS17, RPS18, RPS19, RPS2, RPS20, RPS21, RPS23, RPS24, RPS25, RPS26, RPS27, RPS28, RPS29, RPS3, RPS3A, RPS4X, RPS5, RPS6, RPS7, RPS8, RPS9, RPSA, UBA52 [PMID 12777385, 14681386, 14681455, 25901680, 26684695, 30075139 and 2 more].
- Found in complexes with one another: FAU, RACK1, RPL10, RPL10A, RPL11, RPL12, RPL13, RPL13A, RPL14, RPL15, RPL17, RPL18, RPL18A, RPL19, RPL21, RPL22, RPL23, RPL23A, RPL24, RPL26, RPL27, RPL27A, RPL28, RPL29, RPL3, RPL30, RPL31, RPL32, RPL34, RPL35, RPL35A, RPL36, RPL36A, RPL37, RPL37A, RPL38, RPL39, RPL4, RPL41, RPL5, RPL6, RPL7, RPL7A, RPL8, RPL9P8, RPLP0, RPLP1, RPLP2, RPS10, RPS11, RPS12, RPS13, RPS14, RPS15, RPS15A, RPS16, RPS17, RPS18, RPS19, RPS2, RPS20, RPS21, RPS23, RPS24, RPS25, RPS26, RPS27, RPS28, RPS29, RPS3, RPS3A, RPS4X, RPS5, RPS6, RPS7, RPS8, RPS9, RPSA, UBA52 [PMID 12777385, 14681386, 14681455, 25901680, 26684695, 30075139 and 2 more].

Genes (82): FAU, RACK1, RPL10, RPL10A, RPL11, RPL12, RPL13, RPL13A, RPL14, RPL15, RPL17, RPL18, RPL18A, RPL19, RPL21, RPL22, RPL23, RPL23A, RPL24, RPL26, RPL27, RPL27A, RPL28, RPL29, RPL3, RPL30, RPL31, RPL32, RPL34, RPL35, RPL35A, RPL36, RPL36A, RPL37, RPL37A, RPL38, RPL39, RPL4, RPL41, RPL5, RPL6, RPL7, RPL7A, RPL8, RPL9, RPL9P7, RPL9P8, RPLP0, RPLP1, RPLP2, RPS10, RPS11, RPS12, RPS13, RPS14, RPS15, RPS15A, RPS16, RPS17, RPS18, RPS19, RPS2, RPS20, RPS21, RPS23, RPS24, RPS25, RPS26, RPS27, RPS28, RPS29, RPS3, RPS3A, RPS4X, RPS5, RPS6, RPS7, RPS8, RPS9, RPSA, SARS1, UBA52
Small molecules (2): L-serine; adenosine 5'-monophosphate

Pathway: Protein Synthesis: Serine